RPL23A (SGD:S000000183)
Organism: Saccharomyces cerevisiae S288C
Type: Gene Ontology causal activity model

Annotated activities:
- RPL23A acts in cytoplasmic translation [PMID 11983894]
- RPL23A has structural constituent of ribosome [PMID 11983894]
Other statements:
- RPL23A (part of cytosolic large ribosomal subunit) [PMID 11983894]